Reaction: H(+) (MNXM1) [side 1] + ADP (MNXM40333) [side 1] + XLLG xyloglucan oligosaccharide (MNXM9238) [side 1] + phosphate (MNXM9) [side 1] = ATP (MNXM3) [side 1] + XLLG xyloglucan oligosaccharide (MNXM9238) [side 2] + H2O (WATER) [side 1]
Mass and charge balanced. Transport between compartments.
Compounds:
- H(+) (MNXM1; mnx:PROTON), H, charge 1, SMILES [H+]
- ADP (MNXM40333; chebi:456216), C10H12N5O10P2, charge -3, SMILES NC1=NC=NC2=C1N=CN2[C@@H]1O[C@H](COP(=O)([O-])OP(=O)([O-])[O-])[C@@H](O)[C@H]1O
- XLLG xyloglucan oligosaccharide (MNXM9238; metacycM:CPD-13378), C51H86O43, charge 0, SMILES OC[C@H]1O[C@@H](O[C@H]2[C@@H](OC[C@H]3O[C@@H](O[C@H]4[C@H](O)[C@@H](O)[C@H](O[C@H]5[C@H](O)[C@@H](O)C(O)O[C@@H]5CO)O[C@@H]4CO[C@H]4OC[C@@H](O)[C@H](O)[C@H]4O[C@@H]4O[C@H](CO)[C@H](O)[C@H](O)[C@H]4O)[C@H](O)[C@@H](O)[C@@H]3O[C@@H]3O[C@H](CO[C@H]4OC[C@@H](O)[C@H](O)[C@H]4O)[C@@H](O)[C@H](O)[C@H]3O)OC[C@@H](O)[C@@H]2O)[C@H](O)[C@@H](O)[C@H]1O
- phosphate (MNXM9; chebi:43474), HO4P, charge -2, SMILES [H]OP(=O)([O-])[O-]
- ATP (MNXM3; chebi:30616), C10H12N5O13P3, charge -4, SMILES NC1=NC=NC2=C1N=CN2[C@@H]1O[C@H](COP(=O)([O-])OP(=O)([O-])OP(=O)([O-])[O-])[C@@H](O)[C@H]1O
- H2O (WATER; mnx:WATER), H2O, charge 0, SMILES [H]O[H]

The same reaction in each source database:
- ModelSEED: H2O [inside] + ATP [inside] + XLLG xyloglucan oligosaccharide [outside] = ADP [inside] + Phosphate [inside] + H+ [inside] + XLLG xyloglucan oligosaccharide [inside]

Names: ATP phosphohydrolase (disaccharide-importing); 3.6.3.18-RXN.ce.metaexp.CPD-13378_CPD-13378; oligosaccharide-transporting ATPase
EC numbers: 3.6.3.18 (Transferred entry: 7.5.2.2)
Source identifiers: ModelSEED rxn18522
MetaNetX MNXR174841
